Csnk1a1 (casein kinase 1, alpha 1)
Rattus norvegicus, PhosphoSitePlus kinase-substrate dataset

Notation: residue and position, then seven residues on each side, with modifiable residues in lower case

Substrates (7):
- Ctnnb1 (catenin beta 1): S45 GATtTAPsLSGkGNP (in vitro, human kinase)
- Eif2b5 (eukaryotic translation initiation factor 2B subunit epsilon): S464 DGQFsDDsGADQEKE (in vitro, human kinase)
- Eif4b (eukaryotic translation initiation factor 4B): S504 ssDtEQPsPTSGGGK (in vivo)
- Gja1 (gap junction protein, alpha 1): S325 NRMGQAGstIsNsHA in Connexin43 (in vivo and in vitro, human kinase); S330 AGstIsNsHAQPFDF in Connexin43 (in vivo and in vitro, human kinase); S328 GQAGstIsNsHAQPF in Connexin43 (in vivo and in vitro, human kinase)
- Ppp1r1b (protein phosphatase 1, regulatory (inhibitor) subunit 1B): S137 EEDEEEDsQAEVLKG in DARPP-32 (in vitro, human kinase)
- Slc18a2 (solute carrier family 18 member A2): S514 GDDEEsEsD______ (in vitro, human kinase); S512 PIGDDEEsEsD____ (in vitro, human kinase)
- Stx1a (syntaxin 1A): T21 sDDDDDVtVtVDRDR (in vitro, human kinase)
